# Protein MLP1 (MLP1, UniProt Q02455)

Organism: Saccharomyces cerevisiae S288C

## Regulation
Transcription factor RLM1 activates (+) Protein MLP1
Protein MLP1 activates (+) RNA polymerase II-associated protein 1
Protein MLP1 activates (+) Regulatory protein SWI4

## Function
Involved together with the closely related MLP2 in the structural and functional organization of perinuclear chromatin. MLP1/MLP2 associate with the nuclear pore complex and form filamentous structures along the nuclear periphery. According to PubMed:11862215 some telomeres are tethered to the nuclear periphery through MLP1/MLP2, probably mediated by YKU70/YKU80 (HDF1/HDF2) heterodimer and show perinuclear location dependent silencing. According to PubMed:12490156 MLP1 and MLP2 are involved in telomere length regulation but not silencing or telomere anchoring. MLP1 also recognizes the 5'-splice site of pre-mRNAs and retains unspliced pre-mRNA in the nucleus without affecting splicing itself. - UniProt